An enzyme

[Reaction]
* D-fructose 1,6-bisphosphate + H2O = D-fructose 6-phosphate + phosphate

[Reactions in KEGG]
* Sedoheptulose 1,7-bisphosphate + H2O <=> Sedoheptulose 7-phosphate + Orthophosphate (R01845)
* D-Fructose 1,6-bisphosphate + H2O <=> D-Fructose 6-phosphate + Orthophosphate (R00762)
* beta-D-Fructose 1,6-bisphosphate + H2O <=> beta-D-Fructose 6-phosphate + Orthophosphate (R04780)

[Substrates]
* D-fructose 1,6-bisphosphate; H2O

[Products]
* D-fructose 6-phosphate; phosphate

[Pathways]
* Glycolysis / Gluconeogenesis (map00010)
* Pentose phosphate pathway (map00030)
* Fructose and mannose metabolism (map00051)
* Methane metabolism (map00680)
* Carbon fixation in photosynthetic organisms (map00710)
* Metabolic pathways (map01100)
* Biosynthesis of secondary metabolites (map01110)
* Microbial metabolism in diverse environments (map01120)

The enzyme described above: fructose-bisphosphatase
EC 3.1.3.11
Class: Hydrolases > Acting on ester bonds > Phosphoric-monoester hydrolases
Systematic name: D-fructose-1,6-bisphosphate 1-phosphohydrolase
Also called: hexose diphosphatase; FBPase; fructose 1,6-diphosphatase; fructose 1,6-diphosphate phosphatase; D-fructose 1,6-diphosphatase; fructose 1,6-bisphosphatase; fructose diphosphatase; fructose diphosphate phosphatase; fructose bisphosphate phosphatase; fructose 1,6-bisphosphate 1-phosphatase; fructose 1,6-bisphosphate phosphatase; hexose bisphosphatase; D-fructose-1,6-bisphosphate phosphatase

[Comment]
* The animal enzyme also acts on sedoheptulose 1,7-bisphosphate.

[Orthologs]
* fructose-1,6-bisphosphatase II / sedoheptulose-1,7-bisphosphatase (glpX-SEBP, K11532)
* fructose-bisphosphatase (gpm2, K28849)
* fructose-1,6-bisphosphatase II (glpX, K02446): E. coli yggF, glpX
* fructose-1,6-bisphosphatase I (FBP, fbp, K03841): human FBP1, FBP2; budding yeast FBP1; Arabidopsis FBP, HCEF1, AT5G64380; E. coli fbp
* fructose-1,6-bisphosphatase I / sedoheptulose-1,7-bisphosphatase (fbp-SEBP, K01086)
* fructose 1,6-bisphosphate aldolase/phosphatase (fbp, K01622)
* fructose-1,6-bisphosphatase III (fbp3, K04041)

[History]
* EC 3.1.3.11 created 1961, modified 1976

[References]
* El-Badry AM. Hexosediphosphatase from spinach chloroplasts: purification, crystallization and  some properties. Biochim Biophys Acta 333:366-77 (1974) PMID:19400047
* Gomori G. Hexosediphosphatase. J Biol Chem 148:139-149 (1943)
* MCGILVERY RW and MOKRASCH LC. Purification and properties of fructose-1, 6-diphosphatase. J Biol Chem 221:909-17 (1956) PMID:13357486
* Pontremoli S et al. Fructose diphosphatase from rabbit liver. I. Purification and properties. J Biol Chem 240:3459-63 (1965) PMID:4284291
